Organism: Pseudomonas aeruginosa (strain LESB58)

Member: Bifunctional protein FolD, gene folD (PLES_35331), UniProt B7VB83, EC 1.5.1.5, 3.5.4.9
  (6R)-5,10-methylene-5,6,7,8-tetrahydrofolate + NADP(+) = (6R)-5,10-methenyltetrahydrofolate + NADPH [RHEA:22812]
  (6R)-5,10-methenyltetrahydrofolate + H2O = (6R)-10-formyltetrahydrofolate + H(+) [RHEA:23700]
  Evidence for the pathway: by sequence model

Pathway: tetrahydrofolate interconversion (one-carbon metabolism) in Pseudomonas aeruginosa (strain LESB58).
